CD24: pathway-derived functional interactions
Reactome functional interaction network. Organism: Homo sapiens.

CD24 is functionally linked, without direction, to [same complex, shared input] L1CAM.